MNXR116987: RXN-11525.c

Reaction: petivericin (MNXM20397) + H2O (WATER) = 2 phenylmethanesulfenate (MNXM7644)
Mass and charge balanced.
Compounds:
- petivericin (MNXM20397; metacycM:CPD-12487), C14H14OS2, charge 0, SMILES O=S(CC1=CC=CC=C1)SCC1=CC=CC=C1
- H2O (WATER; mnx:WATER), H2O, charge 0, SMILES [H]O[H]
- phenylmethanesulfenate (MNXM7644; metacycM:CPD-12491), C7H8OS, charge 0, SMILES OSCC1=CC=CC=C1

The same reaction in each source database:
- MetaCyc RXN-11525: 2 phenylmethanesulfenate => petivericin + H2O
- ModelSEED rxn21912 (RXN-11525.c): 2 PMSA = H2O + S-benzyl phenylmethanethiosulfinate
